Possible mechanisms of expression and functional regulation of tissue factor and coagulation factor VII in breast cancer cells
Breast cancer phenotypes regulated by tissue factor-factor VII pathway: Possible therapeutic targets. Shiro Koizume, et al. World J Clin Oncol. 2014 Dec 10;5(5):908-920. PMC4259953, F3

Possible mechanisms of expression and functional regulation of tissue factor and coagulation factor VII in breast cancer cells. Schematic overview summarizing the multiple mechanisms of gene expression, functional tuning, and intracellular signaling in breast cancer cells, as described in this review. It has been suggested that breast cancer cell phenotypes associated with the TF-fVII pathway may be specifically controlled via multiple autocrine and/or paracrine mechanisms, depending on tumor microenvironmental conditions. EGFR: Epidermal growth factor receptor; EPCR: Endothelial protein C receptor; FVII: Coagulation factor VII; TF: Tissue factor.

Possible Homo sapiens genes, matched automatically to the figure's text: TF, GPI, F3, MTOR, EGFR, PTEN, HDAC4, EGR1, USF1
